MVP
Organism: Homo sapiens

Complexes listed under this subunit:
- MVP x2 [PDB; PDB:9mxj, PDB:9mxv, PDB:9r86, PDB:9r87, PDB:9bw5, PDB:9mxh]